Curated chemical-gene interactions, Comparative Toxicogenomics Database
Organism: Bos taurus

The compound results in increased expression of mRNA:
- HPSE (PMID 18818292)

Interactions in context:
- the compound inhibits the reaction [Aldosterone results in increased expression of CAV1 mRNA] (PMID 23426970)
- the compound inhibits the reaction [Dexamethasone results in increased expression of CAV1 mRNA] (PMID 23426970)
- the compound inhibits the reaction [Colforsin results in increased expression of CXCR4 mRNA] (PMID 24784705)
- the compound inhibits the reaction [Dexamethasone inhibits the reaction [VEGFA protein results in increased phosphorylation of KDR protein]] (PMID 23426970)
- the compound inhibits the reaction [Dexamethasone inhibits the reaction [VEGFA protein results in increased phosphorylation of MAPK1 protein]] (PMID 23426970)
- the compound inhibits the reaction [Dexamethasone inhibits the reaction [VEGFA protein results in increased phosphorylation of MAPK3 protein]] (PMID 23426970)
- the compound inhibits the reaction [Dexamethasone inhibits the reaction [VEGFA protein results in increased phosphorylation of NOS3 protein]] (PMID 23426970)
- the compound inhibits the reaction [Fenofibrate results in increased expression of NOS3 protein] (PMID 14751809)
- the compound inhibits the reaction [2,4,5,2',4',5'-hexachlorobiphenyl results in increased secretion of OXT protein] (PMID 16967098)
- the compound inhibits the reaction [3,4,3',4'-tetrachlorobiphenyl results in increased secretion of OXT protein] (PMID 16967098)
- the compound inhibits the reaction [OXT protein binds to OXTR protein] (PMID 16797624)
- the compound inhibits the reaction [OXT protein results in increased secretion of Dinoprost] (PMID 16797624)

Compound: Mifepristone (MeSH D015735)
